A human signalling or metabolic network element (an asterisk marks a variant)

Definition:
(LFA1,MAC1,FG) == ICAM1 -> (ERM+ACTN+(ACTB,ACTG1)),Rho

Steps:
1. (LFA1,MAC1,FG) ((ITGAL+ITGB2), (ITGAM+ITGB2), (FGA+FGB+FGG)) forms a complex with ICAM1.
2. ICAM1 activates (ERM+ACTN+(ACTB,ACTG1)),Rho ((EZR, RDX, MSN)+(ACTN1, ACTN4)+(ACTB, ACTG1)), (RAC1, RHOA).

Genes:
- ITGAL; integrin subunit alpha L (GeneID 3683)
- ITGB2; integrin subunit beta 2 (GeneID 3689)
- ITGAM; integrin subunit alpha M (GeneID 3684)
- FGA; fibrinogen alpha chain (GeneID 2243)
- FGB; fibrinogen beta chain (GeneID 2244)
- FGG; fibrinogen gamma chain (GeneID 2266)
- ICAM1; intercellular adhesion molecule 1 (GeneID 3383)
- EZR; ezrin (GeneID 7430)
- RDX; radixin (GeneID 5962)
- MSN; moesin (GeneID 4478)
- ACTN1; actinin alpha 1 (GeneID 87)
- ACTN4; actinin alpha 4 (GeneID 81)
- ACTB; actin beta (GeneID 60)
- ACTG1; actin gamma 1 (GeneID 71)
- RAC1; Rac family small GTPase 1 (GeneID 5879)
- RHOA; ras homolog family member A (GeneID 387)

This network is ICAM1 interactions.
KEGG network element N01962, Homo sapiens
Type: Reference

Network maps:
- IgSF CAM signaling (nt06546)

Pathways:
- IGSF CAM signaling (hsa04517)

References:
- Guerra-Espinosa C et al. ICAMs in Immunity, Intercellular Adhesion and Communication. Cells 13:cells13040339 (2024) doi:10.3390/cells13040339
- Turowski P et al. Pharmacological targeting of ICAM-1 signaling in brain endothelial cells: potential for treating neuroinflammation. Cell Mol Neurobiol 25:153-70 (2005) doi:10.1007/s10571-004-1380-0
- Duperray A et al. Molecular identification of a novel fibrinogen binding site on the first domain of ICAM-1 regulating leukocyte-endothelium bridging. J Biol Chem 272:435-41 (1997) PMID:8995280
